an ion (cpd44678) in ModelSEED biochemistry

MetaCyc Ions

Formed in:
- an ion [inside] <=> an ion [outside] (rxn58391)